Organism: Homo sapiens
Category: Metabolite Pathway / Metabolic

## Summary
Metabolites of Ketoconazole are predicted with biotransformer.

## Proteins
Cytochrome P450 3A4 (CYP3A4, P08684); Cytochrome P450 1A2 (CYP1A2, P05177)

## Compounds and other labels in the diagram
Ketoconazole; Liver

## References
PMID 35536252, PMID 11181494, PMID 3460094, PMID 3267210, PMID 2575218, PMID 3755823, PMID 3462722

Pathway: Ketoconazole Predicted Metabolism Pathway (SMP0174870, PW176553)